A human signalling or metabolic network element (an asterisk marks a variant)

Definition:
Dihydrofolate -- DHFR -> THF

Steps:
1) Dihydrofolate is converted or moved to THF (Tetrahydrofolate) by DHFR (DHFR, DHFR2).

Metabolites:
* Dihydrofolate (C00415)
* Tetrahydrofolate (C00101)

Genes:
* DHFR; dihydrofolate reductase (GeneID 1719)
* DHFR2; dihydrofolate reductase 2 (GeneID 200895)

This network is Tetrahydrofolate biosynthesis.
KEGG network element N01725, Homo sapiens
Type: Reference

Network maps:
* Histidine metabolism (nt06037)

Pathways:
* One carbon pool by folate (hsa00670)

References:
* Wijesekara N. Dihydrofolate reductase mutations-associated megaloblastic anemia and cerebral folate deficiency. Clin Genet 79:507-8 (2011) doi:10.1111/j.1399-0004.2011.01662.x
